# PBX1-PKNOX1 complex

Organism: Homo sapiens
Source: CORUM
Cell line: HeLa cells
Purification: comigration in non denaturing gel electrophoresis
Reference: PMID 9482740

Pbx1-Pknox1 complex is present during mouse embryogenesis.

Subunits (2):
- PBX1 (PBX homeobox 1): Pre-B-cell leukemia transcription factor 1
- PKNOX1 (PBX/knotted 1 homeobox 1): Homeobox protein PKNOX1

Synonyms: PBX-PREP1 complex
Functions: nucleus; DNA-templated transcription
